# tumor necrosis factor
Organism: Homo sapiens
Source: HGNC, functional category of intercellular communication
Parent category: ligand

Members (10):
- CD40LG, EDA, LTA, TNF, TNFSF10, TNFSF12, TNFSF13, TNFSF13B, TNFSF14, TNFSF15